Relations of Homo sapiens METTL8P1 in Comparative Toxicogenomics Database, through Pathway Commons

METTL8P1 is affected by benzo[a]pyrene [PMID 26238291].